A KEGG ortholog group

Pathways:
  Proteasome (map03050)
  Alzheimer disease (map05010)
  Parkinson disease (map05012)
  Amyotrophic lateral sclerosis (map05014)
  Huntington disease (map05016)
  Spinocerebellar ataxia (map05017)
  Prion disease (map05020)
  Pathways of neurodegeneration - multiple diseases (map05022)
  Epstein-Barr virus infection (map05169)

Functional classification:
  KEGG Orthology (KO) > Brite Hierarchies > Protein families: genetic information processing > Proteasome
  Proteasome > Eukaryotic proteasome > Regulatory particles > PA700 (19S proteasome) > non-ATPase subunits

Name of this ortholog: 26S proteasome regulatory subunit N10
KEGG ortholog K03029
Symbol: PSMD4, RPN10

Genes in model organisms:
  Homo sapiens (human): PSMD4
  Mus musculus (house mouse): Psmd4
  Drosophila melanogaster (fruit fly): Rpn10
  Caenorhabditis elegans (nematode): rpn-10
  Saccharomyces cerevisiae (budding yeast): RPN10
  Arabidopsis thaliana (thale cress): RPN10
  Rattus norvegicus (rat): Psmd4
  Danio rerio (zebrafish): psmd4a, psmd4b
  Schizosaccharomyces pombe (fission yeast): rpn10
  Oryza sativa japonica (Japanese rice): 4332222, 4348083

References:
  Wilkinson CR et al. Analysis of a gene encoding Rpn10 of the fission yeast proteasome reveals that the polyubiquitin-binding site of this subunit is essential when Rpn12/Mts3 activity is compromised. J Biol Chem 275:15182-92 (2000) doi:10.1074/jbc.275.20.15182
  Johansson E et al. Molecular cloning and expression of a pituitary gland protein modulating intestinal fluid secretion. J Biol Chem 270:20615-20 (1995) PMID:7657640
